CHSY1 (Homo sapiens): relations recorded in Comparative Toxicogenomics Database
This database curates links between chemicals and genes. Its gene-to-gene pairs are inferred by rule, often only because both genes are linked to the same chemical, so the cited papers may not show a direct effect.

CHSY1 has its expression controlled by GNAQ [PMID 36430902]; NOG [PMID 27188386]; PPARA [PMID 19710929].
CHSY1 is affected by 17beta-estradiol [PMID 16474171, 31614463]; 17beta-hydroxy-5alpha-androstan-3-one [PMID 29581250]; 3'-amino-3'-deoxy-N(6),N(6)-dimethyladenosine [PMID 15585670]; FR900359 [PMID 36430902]; N(alpha)-methyl-L-tryptophan [PMID 31054353]; Thrombin [PMID 36430902]; Zinc deficiency [PMID 18593933]; aflatoxin B1 [PMID 27153756]; all-trans-retinoic acid [PMID 23724009]; aristolochic acid A [PMID 33212167]; benzo[a]pyrene diol epoxide I [PMID 19150397, 20382639]; beta-naphthoflavone [PMID 32858204]; bisphenol A [PMID 16474171, 30816183, 31601247, 32528016]; chloropicrin [PMID 26352163]; cisplatin [PMID 25596134]; cobalt dichloride [PMID 19376846]; cyclosporin A [PMID 20106945, 25562108, 25596134]; dexamethasone [PMID 25047013]; dioxygen [PMID 25596134]; disodium selenite [PMID 18175754]; dorsomorphin [PMID 27188386]; doxorubicin [PMID 29803840]; formaldehyde [PMID 20655997]; genistein [PMID 16474171]; hydrogen peroxide [PMID 20044591].
CHSY1 is affected by panobinostat [PMID 26272509, 27188386]; paracetamol [PMID 29067470]; pirinixic acid [PMID 19710929]; polychlorobiphenyl [PMID 16474171]; sunitinib [PMID 31533062]; trichostatin A [PMID 24935251, 26272509, 27188386]; valproic acid [PMID 23179753, 24383497, 24935251, 25979313, 26272509, 27188386 and 1 more].